Organism: Erwinia tasmaniensis (strain DSM 17950 / CFBP 7177 / CIP 109463 / NCPPB 4357 / Et1/99)

Member: Phosphatidylglycerol--prolipoprotein diacylglyceryl transferase, gene lgt (ETA_27600), UniProt B2VFU8, EC 2.5.1.145
  L-cysteinyl-[prolipoprotein] + a 1,2-diacyl-sn-glycero-3-phospho-(1'-sn-glycerol) = an S-1,2-diacyl-sn-glyceryl-L-cysteinyl-[prolipoprotein] + sn-glycerol 1-phosphate + H(+) [RHEA:56712]
  Location: Cell inner membrane; Multi-pass membrane protein
  Evidence for the pathway: by sequence model

Pathway: lipoprotein biosynthesis (diacylglyceryl transfer) (protein modification) in Erwinia tasmaniensis (strain DSM 17950 / CFBP 7177 / CIP 109463 / NCPPB 4357 / Et1/99).
